Pathway figure: Application of EVs in the digestive system
Paper: Engineered extracellular vesicles for tissue repair and regeneration. Yan Zhang, et al. Burns Trauma. 2024;12(NA). PMC11495891, F9
Automatic matches of the figure's words to Homo sapiens gene names (unchecked): CAST, FAS, MB

Caption: Application of EVs in the digestive system. (a) 3D hESC exosomes ameliorate liver fibrosis by targeting the TGFβRII-SMADS pathway; adapted with permission from ref. [156], copyright 2021, the authors; (b) schematic illustration of exosomes for in vivo delivery of Cas9 RNPs for the treatment of liver disorders; adapted with permission from ref. [157], copyright 2022, the authors; (c) biomodified EVs remodel the intestinal microenvironment to overcome radiation enteritis; adapted with permission from ref. [158], copyright 2023, American Chemical Society; (d) schematic illustration of the potential mechanisms by which milk-derived EVs (mEVs) protect gut barrier integrity in the gut-liver axis; adapted with permission from ref. [97], copyright 2023, the authors. hESCs human embryonic stem cells, EVs extracellular vesicles
